CMP-N-acetyl-7-O-acetylneuraminate biosynthesis

Organisms with evidence: Aliivibrio salmonicida LFI1238
Source: MetaCyc
The source copy stores no step order; order and directions below are inferred from shared metabolites.

Reactions in order:
1. UDP-N-acetyl-α-D-glucosamine + acetyl-CoA => 4-O-acetyl-UDP-N-acetylglucosamine + coenzyme A (EC 2.3.1.-; RXN-15652)
   enzyme: UDP-N-acetyl-D-glucosamine O-acetyl transferase, gene not recorded
2. 4-O-acetyl-UDP-N-acetylglucosamine + H2O => 4-O-acetyl-N-acetylmannosamine + UDP + H+ (EC 3.2.1.-; RXN-15653)
   enzyme: 4-O-acetyl-UDP-N-acetylglucosamine 2-epimerase (hydrolyzing), gene not recorded
3. 4-O-acetyl-N-acetylmannosamine + phosphoenolpyruvate + H2O => N-acetyl-7-O-acetylneuraminate + phosphate (EC 2.5.1.-; RXN-15654)
   enzyme: 7-O-acetyl-N-acetylneuraminate synthase [Aliivibrio salmonicida], encoded by neuB1 (B6EHB9); cofactors: Mn2+, Co2+, Mg2+
4. N-acetyl-7-O-acetylneuraminate + CTP => CMP-N-acetyl-7-O-acetyl-β-neuraminate + diphosphate (EC 2.7.7.-; RXN-15655)
   enzyme: CMP-7-O-acetyl-N-acetylneuraminic acid synthase, gene not recorded

Genes (1): neuB1

Identifier: PWY-7529
Pathway class: CMP-sugar Biosynthesis
Part of: superpathway of CMP-sialic acids biosynthesis
Expected taxonomic range: Bacteria
Key reactions: 7-O-acetyl-N-acetylneuraminate synthase
